sulfuretin 6-glucoside (cpd24779) in ModelSEED biochemistry

formula C21H20O10, charge 0, mass 432.0; SMILES O=C1/C(=C/c2ccc(O)c(O)c2)Oc2cc(O[C@@H]3O[C@H](CO)[C@@H](O)[C@H](O)[C@H]3O)ccc21; InChIKey MEHCTOVFPFJFEW-LTEMJKMTSA-N

MetaCyc CPD-7392

Formed in:
- Sulfuretin + UDP-GLUCOSE => UDP + H+ + sulfuretin 6-glucoside (rxn24568, EC 2.4.1.-)
- UDP-glucose + Sulfuretin => UDP + H+ + sulfuretin 6-glucoside (rxn37346, EC 2.4.1.-)
- O2 + butein 4'-glucoside + Donor-H2 <=> 2 H2O + Acceptor + sulfuretin 6-glucoside (rxn44812, EC 1.21.3.6)